Class: G protein-coupled receptor

Ligands:
Endogenous: ATP (agonist, full agonist; pEC50 6.6-7.1; human; PMID 8564228, 11754592, 12213051)
Endogenous: UTP (agonist, full agonist, family selective; pEC50 8.1; human; PMID 8564228, 11754592)
Approved drug: suramin (antagonist, family selective; pIC50 4.3; human; PMID 9154346, 10401562)
2-thioUTP (agonist, selective; pEC50 7.3; human; PMID 17125260)
4-thio-UTP (agonist, full agonist; pEC50 7.5; human; PMID 16475938)
5BrUTP (agonist, full agonist; pEC50 5.7; human; PMID 8564228)
Ap4A (agonist, full agonist, selective; pEC50 6.1; human; PMID 11711032, 1393282)
MRS2698 (agonist, full agonist, selective; pEC50 8.1; human; PMID 17302398)
MRS2768 (agonist, full agonist, selective; pEC50 5.7; human; EC50 value determined using an IP3 functional assay; PMID 18514530)
PSB1114 (agonist, full agonist, selective; pEC50 6.9; human; EC50 value determined using an IP3 functional assay; PMID 17125260, 17088057, 21417463)
UTPγS (agonist, full agonist, family selective; pEC50 5.8; human; PMID 8564228)
denufosol (agonist, full agonist, family selective; pEC50 6.7; human; PMID 11206448, 12183642, 8825364)
diquafosol (agonist, full agonist, family selective; pEC50 7.0; human; PMID 11206448)
AR-C118925XX (antagonist, selective; pIC50 6.0; human; PMID 15231488)
AR-C126313 (antagonist, selective; pEC50 6.0; human; PMID 17302398)
PSB-416 (antagonist, selective; pIC50 4.7; human; PMID 19419204)
reactive blue-2 (antagonist, family selective; pIC50 6.0; human; PMID 10401562)

Rank order of potency: UTP > ATP (Human)

Target: P2Y2 receptor
Family: P2Y receptors
Genes: human P2RY2; mouse P2ry2; rat P2ry2